Organism: Homo sapiens
Location: Isoform 5:Cytoplasmic vesicle
General function: Involved in ion channel activity
Specific function: Mediates the voltage-dependent sodium ion permeability of excitable membranes. Assuming opened or closed conformations in response to the voltage difference across the membrane, the protein forms a sodium-selective channel through which Na(+) ions may pass in accordance with their electrochemical gradient. In macrophages and melanoma cells, isoform 5 may participate in the control of podosome and invadopodia formation
Domains: Ion_trans (PF00520), IQ (PF00612), Na_trans_assoc (PF06512)

Associated metabolites:
Sodium

Gene Ontology:
Component: macromolecular complex; voltage-gated sodium channel complex; sodium channel complex; cation channel complex; ion channel complex; cell part; protein complex; membrane
Function: cation channel activity; voltage-gated sodium channel activity; sodium channel activity; transporter activity; ion channel activity; ion transmembrane transporter activity; substrate-specific transmembrane transporter activity; transmembrane transporter activity
Process: transmembrane transport; establishment of localization; monovalent inorganic cation transport; sodium ion transport; cation transport; ion transport; transport

References:
PMID 16541075, PMID 9295353, PMID 9828131, PMID 19136557

Protein: Sodium channel protein type 8 subunit alpha (gene SCN8A, UniProt Q9UQD0, HMDBP09088, locus 12q13); also called Sodium channel protein type VIII subunit alpha, Voltage-gated sodium channel subunit alpha Nav1.6